Monobactam biosynthesis in Papiliotrema laurentii
Subsystem of papla-GEM, a genome-scale metabolic model of Papiliotrema laurentii. It holds 3 reactions and 2 genes.

- ATP + H+ + sulphate → 5'-adenylyl sulfate + diphosphate in the cytoplasm. sulfate adenylyltransferase (EC 2.7.7.4), encoded by PAPLA_06271.
- ATP + L-aspartate → 4-phospho-L-aspartate + ADP in the cytoplasm. aspartate kinase (EC 2.7.2.4), no gene assigned.
- 4-phospho-L-aspartate + H+ + NADPH → L-aspartate 4-semialdehyde + NADP(+) + phosphate in the cytoplasm. aspartate-semialdehyde dehydrogenase (EC 1.2.1.11), encoded by PAPLA_04388.